Reactions recorded in ECMDB (Escherichia coli K-12 MG1655)

Glycerol 2-phosphate + Water => Glycerol + Phosphate (PMID 21988831)
cis-3-(3-Carboxyethenyl)-3,5-cyclohexadiene-1,2-diol + NAD => Trans-2,3-Dihydroxycinnamate + Hydrogen ion + NADH (R06785; PMID 22102590, 21988831)
Cis-3-(3-carboxyethyl)-3,5-cyclohexadiene-1,2-diol + NAD => 3-(2,3-Dihydroxyphenyl)propionic acid + Hydrogen ion + NADH (PMID 21988831)
L-Serine + Tetrahydrofolic acid <=> Glycine + Water + 5,10-Methylene-THF (R00945; PMID 22102590, 21988831)
Water + 5,10-Methenyltetrahydrofolate => N5-Formyl-H4F + Hydrogen ion (PMID 21988831)
NADH + 2 Nitric oxide + 2 Oxygen => Hydrogen ion + NAD + 2 Nitrate (PMID 21988831)
NADPH + 2 Nitric oxide + 2 Oxygen => Hydrogen ion + NADP + 2 Nitrate (PMID 21988831)
Adenosine triphosphate + 5'-Phosphoribosyl-N-formylglycineamide + L-Glutamine + Water <=> ADP + Phosphoribosylformylglycineamidine + L-Glutamate + Hydrogen ion + Phosphate (R04463; PMID 21988831)
L-Aspartic acid + Fumaric acid => Hydrogen ion + Iminoaspartic acid + Succinic acid (PMID 21988831)
L-Aspartic acid + Oxygen <=> Hydrogen ion + Hydrogen peroxide + Iminoaspartic acid (R00481; PMID 22102590, 21988831)
L-Aspartic acid + Ubiquinone-8 => Hydrogen ion + Iminoaspartic acid + Ubiquinol-8 (PMID 21988831)
L-Aspartic acid + Menaquinone 8 => Hydrogen ion + Iminoaspartic acid + Menaquinol 8 (PMID 21988831)
CDP-1,2-didodecanoylglycerol + L-Serine => Cytidine monophosphate + Hydrogen ion + PS(16:0/16:0) (PMID 21988831)
CDP-1,2-dihexadec-9-enoylglycerol + L-Serine => Cytidine monophosphate + Hydrogen ion + PS(16:0/16:0) (PMID 21988831)
CDP-1,2-dihexadecanoylglycerol + L-Serine => Cytidine monophosphate + Hydrogen ion + PS(16:0/16:0) (PMID 21988831)
CDP-1,2-dioctadec-11-enoylglycerol + L-Serine => Cytidine monophosphate + Hydrogen ion + PS(16:0/16:0) (PMID 21988831)
CDP-1,2-Dioctadecanoylglycerol + L-Serine => Cytidine monophosphate + Hydrogen ion + PS(16:0/16:0) (PMID 21988831)
CDP-1,2-ditetradec-7-enoylglycerol + L-Serine => Cytidine monophosphate + Hydrogen ion + PS(16:0/16:0) (PMID 21988831)
CDP-1,2-ditetradecanoylglycerol + L-Serine => Cytidine monophosphate + Hydrogen ion + PS(16:0/16:0) (PMID 21988831)
Hydrogen ion + Prephenate => Carbon dioxide + Water + Phenylpyruvic acid (R01373; PMID 22102590, 21988831)
NAD + Prephenate => 4-Hydroxyphenylpyruvic acid + Carbon dioxide + NADH (R01728; PMID 21988831)
Adenosine triphosphate + NAD <=> ADP + Hydrogen ion + NADP (R00104; PMID 22102590, 21988831)
S-Ribosyl-L-homocysteine => 4,5-Dihydroxy-2,3-pentanedione + L-Homocysteine (PMID 21988831)
Adenosine triphosphate + L-Cysteine + L-Glutamate <=> ADP + gamma-Glutamylcysteine + Hydrogen ion + Phosphate (R00894; PMID 21988831)
L-Alanine + Adenosine triphosphate + tRNA(Ala) => L-Alanyl-tRNA(Ala) + Adenosine monophosphate + Pyrophosphate (PMID 21988831)
NAD + Sorbitol-6-phosphate <=> Fructose 6-phosphate + Hydrogen ion + NADH (PMID 22102590, 21988831)
2-Phospho-4-(cytidine 5'-diphospho)-2-C-methyl-D-erythritol <=> 2-C-Methyl-D-erythritol-2,4-cyclodiphosphate + Cytidine monophosphate (R05637; PMID 21988831)
2-C-Methyl-D-erythritol-4-phosphate + Cytidine triphosphate + Hydrogen ion <=> 4-(Cytidine 5'-diphospho)-2-C-methyl-D-erythritol + Pyrophosphate (R05633; PMID 21988831)
Adenosine phosphosulfate + Adenosine triphosphate <=> ADP + Hydrogen ion + Phosphoadenosine phosphosulfate (R00509; PMID 22102590, 21988831)
Dihydroneopterin triphosphate + Water => Acetaldehyde + 6-Carboxy-5,6,7,8-tetrahydropterin + Hydrogen ion + Triphosphate (PMID 22102590, 21988831)
2-Phospho-D-glyceric acid <=> Water + Phosphoenolpyruvic acid (R00658; PMID 22102590, 21988831)
Adenosine triphosphate + L-Glutamine + Water + Uridine triphosphate => ADP + Cytidine triphosphate + L-Glutamate + 2 Hydrogen ion + Phosphate (R00573; PMID 21988831)
Water + Uridine triphosphate => Hydrogen ion + Pyrophosphate + Uridine 5'-monophosphate (R00662; PMID 21988831)
Adenosine triphosphate + Water <=> Adenosine monophosphate + Hydrogen ion + Pyrophosphate (R00087; PMID 22102590, 21988831)
Adenosine triphosphate + Guanosine triphosphate <=> Adenosine monophosphate + Guanosine 3'-diphosphate 5'-triphosphate + Hydrogen ion (R00429; PMID 22102590, 21988831)
3 Hydrogen ion + 2 NADPH + 7-Cyano-7-carbaguanine => 2 NADP + Queuine (PMID 21988831)
Hydrogen ion + Lactaldehyde + NADH <=> (S)-Propane-1,2-diol + NAD (PMID 22102590, 21988831)
L-Fucose <=> L-Fuculose (R03163; PMID 22102590, 21988831)
Adenosine triphosphate + L-Fuculose <=> ADP + L-Fuculose 1-phosphate + Hydrogen ion (R03241; PMID 22102590, 21988831)
3-Sulfinoalanine + 2 Hydrogen ion => L-Alanine + Sulfur dioxide (PMID 21988831)
Acetyl-CoA + L-Glutamate <=> N-Acetyl-L-alanine + Coenzyme A + Hydrogen ion + N-Acetylglutamic acid (R00259; PMID 21988831)
dUMP + 5,10-Methylene-THF <=> Dihydrofolic acid + 5-Thymidylic acid (R02101; PMID 22102590, 21988831)
2-Acyl-sn-glycero-3-phosphoethanolamine (N-C12:0) + Adenosine triphosphate + Dodecanoate (N-C12:0) => Adenosine monophosphate + PE(14:0/14:0) + Pyrophosphate (PMID 21988831)
2-Acyl-sn-glycero-3-phosphoethanolamine (N-C14:0) + Adenosine triphosphate + tetradecanoate (n-C14:0) => Adenosine monophosphate + PE(14:0/14:0) + Pyrophosphate (PMID 21988831)
2-Acyl-sn-glycero-3-phosphoethanolamine (N-C14:1) + Adenosine triphosphate + Tetradecenoate (N-C14:1) => Adenosine monophosphate + PE(14:0/14:0) + Pyrophosphate (PMID 21988831)
2-Acyl-sn-glycero-3-phosphoethanolamine (N-C16:0) + Adenosine triphosphate + Palmitic acid => Adenosine monophosphate + PE(14:0/14:0) + Pyrophosphate (PMID 21988831)
2-Acyl-sn-glycero-3-phosphoethanolamine (N-C16:1) + Adenosine triphosphate + Hexadecenoate (n-C16:1) => Adenosine monophosphate + PE(14:0/14:0) + Pyrophosphate (PMID 21988831)
2-Acyl-sn-glycero-3-phosphoethanolamine (N-C18:0) + Adenosine triphosphate + Octadecanoate (N-C18:0) => Adenosine monophosphate + PE(14:0/14:0) + Pyrophosphate (PMID 21988831)
2-Acyl-sn-glycero-3-phosphoethanolamine (N-C18:1) + Adenosine triphosphate + Octadecenoate (N-C18:1) => Adenosine monophosphate + PE(14:0/14:0) + Pyrophosphate (PMID 21988831)
2-Acyl-sn-glycero-3-phosphoglycerol (n-C12:0) + Adenosine triphosphate + Dodecanoate (N-C12:0) => Adenosine monophosphate + PG(12:0/12:0) + Pyrophosphate (PMID 21988831)
2-Acyl-sn-glycero-3-phosphoglycerol (N-C14:0) + Adenosine triphosphate + tetradecanoate (n-C14:0) => Adenosine monophosphate + PG(14:0/14:0) + Pyrophosphate (PMID 21988831)
2-Acyl-sn-glycero-3-phosphoglycerol (N-C14:1) + Adenosine triphosphate + Tetradecenoate (N-C14:1) => Adenosine monophosphate + PG(14:1(7Z)/14:1(7Z)) + Pyrophosphate (PMID 21988831)
2-Acyl-sn-glycero-3-phosphoglycerol (N-C16:0) + Adenosine triphosphate + Palmitic acid => Adenosine monophosphate + PG(16:0/16:0) + Pyrophosphate (PMID 21988831)
2-Acyl-sn-glycero-3-phosphoglycerol (N-C16:1) + Adenosine triphosphate + Hexadecenoate (n-C16:1) => Adenosine monophosphate + PG(16:1(9Z)/16:1(9Z)) + Pyrophosphate (PMID 21988831)
2-Acyl-sn-glycero-3-phosphoglycerol (N-C18:0) + Adenosine triphosphate + Octadecanoate (N-C18:0) => Adenosine monophosphate + PG(18:0/18:0) + Pyrophosphate (PMID 21988831)
2-Acyl-sn-glycero-3-phosphoglycerol (N-C18:1) + Adenosine triphosphate + Octadecenoate (N-C18:1) => Adenosine monophosphate + PG(18:1(11Z)/18:1(11Z)) + Pyrophosphate (PMID 21988831)
Diaminopimelic acid + Hydrogen ion => Carbon dioxide + L-Lysine (PMID 21988831)
2,3-diaminopropionate + Water => 2 Ammonium + Pyruvic acid (PMID 21988831)
Cytidine triphosphate + Hydrogen ion + Molybdopterin => Molybdopterin cytosine dinucleotide + Pyrophosphate (PMID 21988831)
Guanine + Hydrogen ion + Water => Ammonium + Xanthine (PMID 21988831)